Aberrant regulation of mitotic G1/S transition in cancer due to RB1 defects

Organism: Homo sapiens
Source: Reactome R-HSA-9659787

Part of: Aberrant regulation of mitotic cell cycle due to RB1 defects
Child pathways:
- Defective translocation of RB1 mutants to the nucleus
- Defective binding of RB1 mutants to E2F1,(E2F2, E2F3)

RB1 protein, also known as pRB or retinoblastoma protein, is a nuclear protein that plays a major role in the regulation of the G1/S transition during mitotic cell cycle in multicellular eukaryotes. RB1 performs this function by binding to activating E2Fs (E2F1, E2F2 and E2F3), and preventing transcriptional activation of E2F1/2/3 target genes, which include a number of genes involved in DNA synthesis. RB1 binds E2F1/2/3 through the so-called pocket region, which is formed by two parts, pocket domain A (amino acid residues 373-579) and pocket domain B (amino acid residues 640-771). Besides intact pocket domains, RB1 requires an intact nuclear localization signal (NLS) at its C-terminus (amino acid residues 860-876) to be fully functional (reviewed by Classon and Harlow 2002, Dick 2007). Functionally characterized RB1 mutations mostly affect pocket domains A and B and the NLS. RB1 mutations reported in cancer are, however, scattered over the entire RB1 coding sequence and the molecular consequences of the vast majority of these mutations have not been studied (reviewed by Dick 2007).
Many viral oncoproteins inactivate RB1 by competing with E2F1/2/3 for binding to the pocket region of RB1. RB1 protein is targeted by the large T antigen of the Simian virus 40 (SV40), the adenoviral E1A protein, and the E7 protein of oncogenic human papilloma viruses (HPVs) (reviewed by Classon and Harlow 2002).
References, PMID: 17854503, 12459729

Participating genes (sub-pathways included) (17): CCND1, CCND2, CCND3, CCNE1, CCNE2, CDK2, CDK4, CDK6, CDKN1A, CDKN1B, CDKN1C, E2F1, E2F2, E2F3, RB1, TFDP1, TFDP2